Ortholog: SPRY domain-containing SOCS box protein 1/4
KEGG ortholog K10343
Symbol: SPSB1_4, SSB1, SSB4

## Functional classification
  KEGG Orthology (KO) > Brite Hierarchies > Protein families: genetic information processing > Ubiquitin system
  Ubiquitin system > Ubiquitin ligases (E3) > Multi subunit type E3 > Cul5 complex > Target recognizing subunit

## Genes in model organisms
  Homo sapiens (human): SPSB1, SPSB4
  Mus musculus (house mouse): Spsb4, Spsb1
  Drosophila melanogaster (fruit fly): gus
  Caenorhabditis elegans (nematode): spsb-2, spsb-1
  Rattus norvegicus (rat): Spsb4, Spsb1
  Danio rerio (zebrafish): spsb1, spsb4b, spsb4a

## References
  Kamura T et al. VHL-box and SOCS-box domains determine binding specificity for Cul2-Rbx1 and Cul5-Rbx2 modules of ubiquitin ligases. Genes Dev 18:3055-65 (2004) PMID:15601820
  Kleiber ML and Singh SM. Divergence of the vertebrate sp1A/ryanodine receptor domain and SOCS box-containing (Spsb) gene family and its expression and regulation within the mouse brain. Genomics 93:358-66 (2009) PMID:19101625
